CPD1F-92 (cpd28829) in ModelSEED biochemistry

formula C15H22O3, charge 0, mass 250.337

Formed in:
- O2 + 9'-cis-Neoxanthin <=> C25-Allenic-apo-aldehyde + CPD1F-92 (rxn39102)
Consumed in:
- CPD1F-92 <=> 2 H+ + Abscisic aldehyde (rxn28332)
- NAD + CPD1F-92 <=> NADH + H+ + Abscisic aldehyde (rxn39096, EC 1.1.1.288-)